# Magnesium aluminum silicate (NF)
KEGG drug D04833
Also called: Veegum (TN)

[Efficacy]
  Pharmaceutic aid (suspending)

[Cross-references]
  CAS: 1327-43-1
  PubChem: 47206619
